C1b-C2x:N1a+*-*+N2x:C1b-C1x; N1a-N2x:*-C2x:C1c-C1y
KEGG reaction class RC00353 (atom-type changes at the reaction centre, the different atoms and the matched atoms)

Substrate-product pairs
  L-Lysine / (S)-2,3,4,5-Tetrahydropyridine-2-carboxylate
  L-Ornithine / Delta1-Pyrroline-5-carboxylate

Reactions
  L-Ornithine + 2-Oxoglutarate <=> Delta1-Pyrroline-5-carboxylate + L-Glutamate + H2O (R00668)
  L-Lysine + NAD+ <=> (S)-2,3,4,5-Tetrahydropyridine-2-carboxylate + NADH + H+ + Ammonia (R10054)
